MNXR152338: R03079

Reaction: UDP (MNXM1102128) + Pentosan (MNXM92537) = UDP-beta-L-arabinopyranose (MNXM1108369)
Not balanced or not checked.
Compounds:
- UDP (MNXM1102128; chebi:58223), C9H11N2O12P2, charge -3, SMILES O=C1C=CN([C@@H]2O[C@H](COP(=O)([O-])OP(=O)([O-])[O-])[C@@H](O)[C@H]2O)C(=O)N1
- Pentosan (MNXM92537; keggC:C06016)
- UDP-beta-L-arabinopyranose (MNXM1108369; chebi:61457), C14H20N2O16P2, charge -2, SMILES O=C1C=CN([C@@H]2O[C@H](COP(=O)([O-])OP(=O)([O-])O[C@H]3OC[C@H](O)[C@H](O)[C@H]3O)[C@@H](O)[C@H]2O)C(=O)N1

The same reaction in each source database:
- KEGG R03079: UDP-L-arabinose <=> Pentosan + UDP
- ModelSEED rxn11566 (R03079): UDP-L-arabinose = UDP + Pentosan
